Automatic matches of the figure's words to Homo sapiens gene names (unchecked): PDK1, MTOR, EEF2

Caption: Translational control by ERK and mTOR. Activation of β-ARs during synaptic stimulation promotes translation initiation through ERK and mTOR pathways. mTOR phosphorylates and inhibits 4E-BP2 (4E-binding protein 2), releasing eukaryotic initiation factor 4E (eIF4E) from repression by 4E-BP2. eIF4E assists translation initiation by binding to eIF4G to form the initiation complex eIF4F. mTOR also activates S6 kinase (S6K), which phosphorylates ribosomal protein S6 to increase synthesis of translation regulatory proteins such as eukaryotic elongation factor 2 (eEF2), poly(A) binding protein (PABP), and S6 itself. ERK may cross-talk with the mTOR pathway via ribosomal S6 kinase (RSK), phosphoinositide-dependent kinase-1 (PDK1), and protein kinase-B (Akt). Diagram is simplified.
Paper: β-Adrenergic receptor signaling and modulation of long-term potentiation in the mammalian hippocampus. Thomas J. O'Dell, et al. Learn Mem. 2015 Sep;22(9):461-471. PMC4561407, F4
Pathway figure: Translational control by ERK and mTOR
